CLDN18
Organism: Homo sapiens
Protein name: Claudin-18

Ligands in cell-cell communication lists:
- CLDN19 (Claudin-19): listed by CellCall (via LIANA)